TRIM7: pathway-derived functional interactions
Reactome functional interaction network. Organism: Homo sapiens.

TRIM7 is acted on by [expression control] POLR3A.